EC 3.4.24.39: deuterolysin (BRENDA)
Reaction: Preferential cleavage of bonds with hydrophobic residues in P1'; also Asn3-/-Gln and Gly8-/-Ser bonds in insulin B chain
Class: Hydrolases > Acting on peptide bonds (peptidases) > Metalloendopeptidases
Synonyms: EC 3.4.24.4, Penicillium roqueforti protease II, Neutral proteinase II, Microbial neutral proteinase II, Acid metalloproteinase, Proteinase, Penicillium roqueforti metallo-, Penicillium roqueforti metalloproteinase, Deuterolysin, NPII, aspzincin, AsaP1, Mep3-like, Mep1-like, Mep-2-like, Mep-1 like, Mep-2 like, Mep2, Mep4-like, Mep5-like, Mep7-like, Mep6-like, Mep8-like, Mep3, Mep4, Mep5, Mep6, Mep7, Mep8, Mep4-1 like, Mep2-like, deuB, DeuA

Protein:
- Aspergillus oryzae, Penicillium camemberti, Penicillium roqueforti, Aspergillus fumigatus, Aspergillus sojae, Aeromonas salmonicida [Nakadai 1973, Gripon 1980, Doi 2003, Tatsumi 2004, Arnadottir 2009]
- gene Mep-1 like; Fusarium graminearum [Li 2012]
- mold; Aspergillus oryzae [Fushimi 1999]
- neutral proteinase I and II; Aspergillus sojae [Sekine 1976]
- A6RA00 (gene MEP1-like); Histoplasma capsulatum [Li 2012]
- AO090010000493 (P46076), AO090001000135 (Q2UP30); Aspergillus oryzae, Aspergillus oryzae ATCC 42149 [Maeda 2016]
- BDCG_00922 (C5G8P3) (BDCG_00922 (C5G8P3): gene BDCG_00922; gene BDCG_00922; BDCG_00922 (C5G8P3): gene BDCG_03454; gene BDCG_03454); Blastomyces dermatitidis [Li 2012]
- CIMG_08613 (A0A0E1RWZ7), CIMG_10101 (J3K0T6), CIMG_05736 (J3K6N4), CIMG_11800 (J3K8P0), CIMG_07349 (J3KA57), CIMG_03010 (J3KAE7), CIMG_00508 (J3KH55) (CIMG_08613 (A0A0E1RWZ7): gene CIMG_08613; gene CIMG_08613; CIMG_10101 (J3K0T6): gene CIMG_10101; gene CIMG_10101; CIMG_05736 (J3K6N4): gene CIMG_05736; gene CIMG_05736; CIMG_11800 (J3K8P0): gene CIMG_11800; gene CIMG_11800; CIMG_07349 (J3KA57): gene CIMG_07349; gene CIMG_07349; CIMG_03010 (J3KAE7): gene CIMG_03010; gene CIMG_03010; CIMG_00508 (J3KH55): gene CIMG_00508; gene CIMG_00508); Coccidioides immitis [Li 2012]
- MEP8 (C5NZL6), MEP5 (C5NZY5), MEP7 (C5P3T4), MEP3 (C5P507), MEP6 (C5PE18), MEP2 (C5PE62), MEP4 (C5PIJ9) (gene MEP4-1 like; MEP8 (C5NZL6): gene MEP8; gene MEP8; MEP5 (C5NZY5): gene MEP5; gene MEP5; MEP7 (C5P3T4): gene MEP7; gene MEP7; MEP3 (C5P507): gene MEP3; gene MEP3; MEP6 (C5PE18): gene MEP4; gene MEP6; MEP2 (C5PE62): gene MEP2; gene MEP2; MEP4 (C5PIJ9): gene MEP4; gene MEP4); Coccidioides posadasii [Li 2012]
- NCU05071 (Q7RWL3) (gene NCU05071; gene NCU05071); Neurospora crassa, Neurospora crassa ATCC 24698 [Li 2012]
- PADG_00776 (C1G1N6) (gene MEP-2-like); Paracoccidioides brasiliensis [Li 2012]
- SNOG_10522 (Q0UCJ2); Parastagonospora nodorum SN15 [Li 2012]
- SNOG_10522 (Q0UCJ2), SNOG_02177 (Q0V1D7) (SNOG_02177 (Q0V1D7): gene SNOG_02177; gene SNOG_02177); Parastagonospora nodorum [Li 2012]
- UREG_01255 (C4JH04), UREG_02006 (C4JK49), UREG_03761 (C4JLQ3), UREG_04198 (C4JMZ0) (UREG_01255 (C4JH04): gene UREG_01255; gene UREG_01255; UREG_02006 (C4JK49): gene UREG_02006; gene UREG_02006; UREG_03761 (C4JLQ3): gene UREG_03761; gene UREG_03761; UREG_04198 (C4JMZ0): gene UREG_04198; gene UREG_04198); Uncinocarpus reesii [Li 2012]

Substrates and products:
- DeuA can not digest elastin and collagen. No hydrolysis of benzyloxycarbonyl-Val-Lys-Met-7-amido-4-methylcoumarin, benzyloxycarbonyl-Leu-Arg-7-amido-4-methylcoumarin, benzyloxycarbonyl-Val-Val-Arg-7-amido-4-methylcoumarin and Suc-Gly-Pro-7-amido-4-methylcoumarin. DeuA and DeuB have similar digestion property against the protein substrates, but DeuB has a wider substrate specificity compared with DeuA; Aspergillus oryzae, Aspergillus oryzae ATCC 42149 [Maeda 2016]
- DeuB can not digest collagen. DeuA and DeuB have similar digestion property against the protein substrates, but DeuB has a wider substrate specificity compared with DeuA; Aspergillus oryzae, Aspergillus oryzae ATCC 42149 [Maeda 2016]
- almost no hydrolysis toward mono or certain dibasic peptide 4-methylcoumarin-7-amides like N-butoxycarbonyl-Leu-Ser-Thr-Arg-4-methylcoumarin-7-amide, N-butoxycarbonyl-Ile-Glu-Gly-Arg-4-methylcoumarin-7-amide, N-butoxycarbonyl-Ala-Gly-Pro-Arg-4-methylcoumarin-7-amide, N-butoxycarbonyl-Gln-Gly-Arg-4-methylcoumarin-7-amide, N-butoxycarbonyl-Leu-Gly-Arg-4-methylcoumarin-7-amide, N-butoxycarbonyl-Leu-Thr-Arg-4-methylcoumarin-7-amide, Z-Phe-Arg-4-methylcoumarin-7-amide, Arg-4-methylcoumarin-7-amide, Lys-4-methylcoumarin-7-amide, N-butoxycarbonyl-Gly-Arg-Arg-4-methylcoumarin-7-amide, N-butoxycarbonyl-Gln-Arg-Arg-4-methylcoumarin-7-amide, and N-butoxycarbonyl-Gln-Lys-Lys-4-methylcoumarin-7-amide; Aspergillus oryzae [Doi 2003]
- endo-type proteinase; Aspergillus sojae [Sekine 1976]
- neither aminopeptidase nor carboxypeptidase activity; Aspergillus oryzae [Nakadai 1973]
- no cleavage of any disubstituted dipeptides; Aspergillus sojae [Tatsumi 2004]
- not: benzyloxycarbonyl-Gly-Phe-NH2 and benzyloxycarbonyl-Gly-Leu-NH2; Aspergillus sojae [Sekine 1976]
- Albumin + H2O -> ? (low activity of the enzyme); Aspergillus sojae [Tatsumi 2004]
- alpha-casein + H2O -> ? (degradation with low specific activity); Aspergillus oryzae [Maeda 2016]
- benzyloxycarbonyl-Val-Lys-Met-7-amido-4-methylcoumarin + H2O -> ? (second-best substrate); Aspergillus oryzae [Maeda 2016]
- beta-lactoglobulin + H2O -> ? (degradation with low specific activity); Aspergillus oryzae [Maeda 2016]
- Boc-Arg-Val-Arg-Arg-7-amido-4-methylcoumarin + H2O -> ? (most favorable substrate); Aspergillus oryzae [Maeda 2016]
- Boc-Val-Leu-Lys-7-amido-4-methylcoumarin + H2O -> ?; Aspergillus oryzae [Maeda 2016]
- Boc-Val-Leu-Lys-7-amido-4-methylcoumarin + H2O -> ? (degradation with low specific activity); Aspergillus oryzae [Maeda 2016]
- calf thymus histone 4 + H2O -> ?; Aspergillus oryzae [Doi 2003]
- carboxybenzyl-Gly-Phe amide + H2O -> carboxybenzyl-Gly + Phe amide; Aspergillus oryzae [Nakadai 1973]
- casein + H2O -> ? (degradation with low specific activity); Aspergillus oryzae, Aspergillus oryzae ATCC 42149 [Maeda 2016]
- casein + H2O -> ? (low activity of the enzyme); Aspergillus sojae [Tatsumi 2004]
- casein + H2O -> hydrolyzed casein; Aspergillus oryzae [Nakadai 1973]
- casein + H2O -> hydrolyzed casein (low activity); Aspergillus sojae [Sekine 1976]
- clupeine + H2O -> ? (degradation with high specific activity); Aspergillus oryzae [Maeda 2016]
- Elastin + H2O -> ?; Aspergillus oryzae, Aspergillus oryzae ATCC 42149 [Maeda 2016]
- Fibrin + H2O -> ? (degradation with low specific activity); Aspergillus oryzae, Aspergillus oryzae ATCC 42149 [Maeda 2016]
- Gelatin + H2O -> ? (low activity of the enzyme); Aspergillus sojae [Tatsumi 2004]
- Glt-Ala-Ala-Phe-7-amido-4-methylcoumarin + H2O -> ?; Aspergillus oryzae [Maeda 2016]
- Glt-Ala-Ala-Phe-7-amido-4-methylcoumarin + H2O -> ? (degradation with low specific activity); Aspergillus oryzae [Maeda 2016]
- Hemoglobin + H2O -> ? (low activity of the enzyme); Aspergillus sojae [Tatsumi 2004]
- histone + H2O -> ? (degradation with high specific activity); Aspergillus oryzae, Aspergillus oryzae ATCC 42149 [Maeda 2016]
- histone + H2O -> ? (high activity of the enzyme); Aspergillus sojae [Tatsumi 2004]
- Histone + H2O -> Hydrolyzed histone; Aspergillus sojae [Sekine 1976]
- N-butoxycarbonyl-arginyl-valyl-arginyl-arginyl-4-methylcoumarin-7-amide + H2O -> ?; Aspergillus oryzae [Doi 2003]
- N-butoxycarbonyl-Leu-Arg-Arg-4-methylcoumarin-7-amide + H2O -> ?; Aspergillus oryzae [Doi 2003]
- N-butoxycarbonyl-Leu-Lys-Arg-4-methylcoumarin-7-amide + H2O -> ?; Aspergillus oryzae [Doi 2003]
- ovalbumin + H2O -> ? (degradation with low specific activity); Aspergillus oryzae, Aspergillus oryzae ATCC 42149 [Maeda 2016]
- Oxidized insulin B-chain + H2O -> ?; Aspergillus sojae [Tatsumi 2004]
- Oxidized insulin B-chain + H2O -> ? (cleavage at: Phe1-Val2, Asn3-Gln4, Gln4-His5, Gly8-Ser9, Ser9-His10, His10-Leu11, Leu11-Val12, Glu13-Ala14, Ala14-Leu15, Tyr16-Leu17, Arg22-Gly23, Tyr26-Thr27); Aspergillus sojae [Sekine 1976]
- protamine + H2O -> ? (high activity of the enzyme); Aspergillus sojae [Tatsumi 2004]
- Protamine + H2O -> Hydrolyzed protamine; Aspergillus sojae [Sekine 1976]
- Pyr-Arg-Thr-Lys-Arg-4-methylcoumarin-7-amide + H2O -> ?; Aspergillus oryzae [Doi 2003]
- salmine + H2O -> ? (degradation with high specific activity); Aspergillus oryzae [Maeda 2016]
- salmon protamine sulfate + H2O -> ?; Aspergillus oryzae [Fushimi 1999]
- Suc-Leu-Val-Tyr-7-amido-4-methylcoumarin + H2O -> ?; Aspergillus oryzae [Maeda 2016]
- Suc-Leu-Val-Tyr-7-amido-4-methylcoumarin + H2O -> ? (degradation with low specific activity); Aspergillus oryzae [Maeda 2016]
- Z-Arg-Arg-4-methylcoumarin-7-amide + H2O -> ?; Aspergillus oryzae [Doi 2003]

Metals and ions:
- Zinc (contains 1 atom of Zn per mol of enzyme, which is essential for activity); Penicillium roqueforti, Penicillium camemberti [Gripon 1980]
- Zinc (zinc-containing metalloenzyme); Aspergillus sojae, Penicillium roqueforti, Penicillium camemberti [Sekine 1976, Gripon 1980]
- Zn2+ (contains 1 g-atom of zinc/mol of enzyme); Aspergillus oryzae [Fushimi 1999]
- Zn2+ (required for activity); Aspergillus sojae [Tatsumi 2004]
- Zn2+ (zinc-protease, contains one mole of zinc per mole of enzyme); Aspergillus oryzae [Doi 2003]

Inhibitors (-):
- insensitive to phosphoramidon; Penicillium camemberti, Penicillium roqueforti [Gripon 1980]
- not inhibited by DFP, sulfhydryl reagents, DAN and phosphoramidon; Aspergillus sojae [Tatsumi 2004]
- EDTA; Aspergillus oryzae [Nakadai 1973]
- EDTA (only effective at acidic pH, reactivation by Zn2+, Co2+ and Mn2+); Aspergillus sojae [Tatsumi 2004]
- metal chelator; Aspergillus sojae [Tatsumi 2004]
- NaCl; Aspergillus oryzae [Nakadai 1973]

KM:
- 0.0119 mM for Pyr-Arg-Thr-Lys-Arg-4-methylcoumarin-7-amide (pH 9.0, 30°C, Co-substituted deuterolysin); Aspergillus oryzae [Doi 2003]
- 0.0237 mM for Pyr-Arg-Thr-Lys-Arg-4-methylcoumarin-7-amide (pH 9.0, 30°C); Aspergillus oryzae [Doi 2003]
- 0.0264 mM for N-butoxycarbonyl-arginyl-valyl-arginyl-arginyl-4-methylcoumarin-7-amide (pH 9.0, 30°C); Aspergillus oryzae [Doi 2003]
- 0.0275 mM for N-butoxycarbonyl-arginyl-valyl-arginyl-arginyl-4-methylcoumarin-7-amide (pH 9.0, 30°C, Co-substituted deuterolysin); Aspergillus oryzae [Doi 2003]
- 0.0473 mM for Z-Arg-Arg-4-methylcoumarin-7-amide (pH 9.0, 30°C); Aspergillus oryzae [Doi 2003]
- 0.0522 mM for Z-Arg-Arg-4-methylcoumarin-7-amide (pH 9.0, 30°C, Co-substituted deuterolysin); Aspergillus oryzae [Doi 2003]
- 0.0638 mM for N-butoxycarbonyl-Leu-Arg-Arg-4-methylcoumarin-7-amide (pH 9.0, 30°C, Co-substituted deuterolysin); Aspergillus oryzae [Doi 2003]
- 0.07 mM for N-butoxycarbonyl-Leu-Arg-Arg-4-methylcoumarin-7-amide (pH 9.0, 30°C); Aspergillus oryzae [Doi 2003]
- 0.146 mM for N-butoxycarbonyl-Leu-Lys-Arg-4-methylcoumarin-7-amide (pH 9.0, 30°C); Aspergillus oryzae [Doi 2003]
- 0.1573 mM for N-butoxycarbonyl-Leu-Lys-Arg-4-methylcoumarin-7-amide (pH 9.0, 30°C, Co-substituted deuterolysin); Aspergillus oryzae [Doi 2003]

kcat:
- 0.00065 s-1 for Z-Arg-Arg-4-methylcoumarin-7-amide (pH 9.0, 30°C, Co-substituted deuterolysin); Aspergillus oryzae [Doi 2003]
- 0.00082 s-1 for Pyr-Arg-Thr-Lys-Arg-4-methylcoumarin-7-amide (pH 9.0, 30°C, Co-substituted deuterolysin); Aspergillus oryzae [Doi 2003]
- 0.0009 s-1 for Z-Arg-Arg-4-methylcoumarin-7-amide (pH 9.0, 30°C); Aspergillus oryzae [Doi 2003]
- 0.0017 s-1 for N-butoxycarbonyl-Leu-Arg-Arg-4-methylcoumarin-7-amide (pH 9.0, 30°C, Co-substituted deuterolysin); Aspergillus oryzae [Doi 2003]
- 0.0022 s-1 for Pyr-Arg-Thr-Lys-Arg-4-methylcoumarin-7-amide (pH 9.0, 30°C); Aspergillus oryzae [Doi 2003]
- 0.0035 s-1 for N-butoxycarbonyl-Leu-Lys-Arg-4-methylcoumarin-7-amide (pH 9.0, 30°C, Co-substituted deuterolysin); Aspergillus oryzae [Doi 2003]
- 0.0045 s-1 for N-butoxycarbonyl-Leu-Arg-Arg-4-methylcoumarin-7-amide (pH 9.0, 30°C); Aspergillus oryzae [Doi 2003]
- 0.009 s-1 for N-butoxycarbonyl-Leu-Lys-Arg-4-methylcoumarin-7-amide (pH 9.0, 30°C); Aspergillus oryzae [Doi 2003]
- 0.017 s-1 for N-butoxycarbonyl-arginyl-valyl-arginyl-arginyl-4-methylcoumarin-7-amide (pH 9.0, 30°C, Co-substituted deuterolysin); Aspergillus oryzae [Doi 2003]
- 0.022 s-1 for N-butoxycarbonyl-arginyl-valyl-arginyl-arginyl-4-methylcoumarin-7-amide (pH 9.0, 30°C); Aspergillus oryzae [Doi 2003]

Function:
- deuterolysin (M35) enzyme homology modeling; Fusarium graminearum, Coccidioides posadasii, Uncinocarpus reesii, Histoplasma capsulatum, Paracoccidioides brasiliensis, Blastomyces dermatitidis, Neurospora crassa, Parastagonospora nodorum, Coccidioides immitis [Li 2012]
- evolution (molecular evolution of the deuterolysin (M35) family genes in Coccidioides, site-specific models, gene duplication and loss analyses, phylogenetic analysis and tree, overview); Fusarium graminearum, Coccidioides posadasii, Uncinocarpus reesii, Histoplasma capsulatum, Paracoccidioides brasiliensis, Blastomyces dermatitidis, Neurospora crassa, Parastagonospora nodorum, Coccidioides immitis [Li 2012]

Expression:
- down-regulated (transcription of deuB is observed at an early stage of CDN liquid culture (24 h) and the prolonged cultivation reduces the transcription of deuB. Addition of NaNO3 inhibits the upregulation of deuB transcription); Aspergillus oryzae [Maeda 2016]
- up-regulated (proteinous nitrogen sources such as skimmed milk and gelatin instead of NaNO3 upregulate the transcription level of deuB. Addition of NaNO3 inhibits the upregulation of deuB transcription); Aspergillus oryzae [Maeda 2016]

Localisation:
- extracellular; Aeromonas salmonicida [Arnadottir 2009]

Source tissue:
- culture medium; Aspergillus oryzae [Nakadai 1973]

Post-translational modification:
- proteolytic modification; Aeromonas salmonicida [Arnadottir 2009]

Variants:
- construction of deletion mutant. Mutant is able to infect Arctic charr, Atlantic salmon, and Atlantic cod, but its virulence is decreased relative to that of the wild-type strain. The 50% lethal dose of the AsaP1 mutant is 10fold higher in charr and 5fold higher in salmon. The pathology induced by the AsaP1-deficient strain is also different from that of the wild-type strain. The mutant establishes significant bacterial colonization in all observed organs without any signs of a host response in the infected tissue; Aeromonas salmonicida [Arnadottir 2009]
- mutant NpII-O forms; Aspergillus sojae [Tatsumi 2004]
- D104N (site-directed mutagenesis); Aspergillus oryzae [Fushimi 1999]
- D121N (site-directed mutagenesis); Aspergillus oryzae [Fushimi 1999]
- D143E (site-directed mutagenesis); Aspergillus oryzae [Fushimi 1999]
- D143N (site-directed mutagenesis); Aspergillus oryzae [Fushimi 1999]
- D164N (site-directed mutagenesis); Aspergillus oryzae [Fushimi 1999]
- D80N (site-directed mutagenesis); Aspergillus oryzae [Fushimi 1999]
- E129D (site-directed mutagenesis); Aspergillus oryzae [Fushimi 1999]
- E129Q (site-directed mutagenesis); Aspergillus oryzae [Fushimi 1999]
- E142Q (site-directed mutagenesis); Aspergillus oryzae [Fushimi 1999]
- E42Q (site-directed mutagenesis); Aspergillus oryzae [Fushimi 1999]
- E65Q (site-directed mutagenesis); Aspergillus oryzae [Fushimi 1999]
- E86Q (site-directed mutagenesis); Aspergillus oryzae [Fushimi 1999]
- H118A (site-directed mutagenesis); Aspergillus oryzae [Fushimi 1999]
- H128R (site-directed mutagenesis); Aspergillus oryzae [Fushimi 1999]
- H132R (site-directed mutagenesis); Aspergillus oryzae [Fushimi 1999]
- R58Q (site-directed mutagenesis); Aspergillus oryzae [Fushimi 1999]
- Y106F (site-directed mutagenesis); Aspergillus oryzae [Fushimi 1999]

Subunits:
- x * 19000, SDS-PAGE; Aeromonas salmonicida [Arnadottir 2009]
- monomer; Aspergillus sojae [Tatsumi 2004]

Molecular weight:
- 19000 Da; Aspergillus oryzae [Doi 2003]
- 19000 Da (x * 19000, SDS-PAGE); Aeromonas salmonicida [Arnadottir 2009]
- 19020 Da (amino acid sequence); Aspergillus oryzae [Doi 2003, Fushimi 1999]
- 19020 Da (sequence analysis); Aspergillus sojae [Tatsumi 2004]
- 19300 Da (Aspergillus oryzae, gel filtration); Aspergillus oryzae [Nakadai 1973]
- 19800 Da (recombinant enzyme, gel filtration); Aspergillus oryzae [Fushimi 1999]

pH optimum:
- 5.5-6 (casein); Aspergillus oryzae [Nakadai 1973]
- 5.5-6 (on casein); Aspergillus sojae [Tatsumi 2004]
- 6-10; Aspergillus oryzae [Maeda 2016]
- 9; Aspergillus oryzae [Doi 2003]

Temperature optimum:
- 50-60 °C; Aspergillus oryzae [Maeda 2016]
- 50-70 °C; Aspergillus oryzae [Maeda 2016]

pH stability:
- 3-11 (stable); Aspergillus oryzae [Maeda 2016]

Thermal stability:
- 100 °C (pH 7.0, 10 min, 15% loss of activity); Aspergillus oryzae [Maeda 2016]
- 30 °C (pH 7.0, 10 min, 15% loss of activity); Aspergillus oryzae [Maeda 2016]
- 30 °C (pH 7.0, 10 min, no loss of activity); Aspergillus oryzae [Maeda 2016]
- 30-100 °C (extremely stable at 100°C, but unstable near 75°C because of self-digestion); Aspergillus oryzae [Doi 2003]
- 40 °C (pH 7.0, 10 min, 10% loss of activity); Aspergillus oryzae [Maeda 2016]
- 40 °C (pH 7.0, 10 min, no loss of activity); Aspergillus oryzae [Maeda 2016]
- 50 °C (pH 7.0, 10 min, 5% loss of activity); Aspergillus oryzae [Maeda 2016]
- 50 °C (pH 7.0, 10 min, 50% loss of activity); Aspergillus oryzae [Maeda 2016]
- 60 °C (pH 7.0, 10 min, 10% loss of activity); Aspergillus oryzae [Maeda 2016]
- 60 °C (pH 7.0, 10 min, 50% loss of activity); Aspergillus oryzae [Maeda 2016]
- 70 °C (pH 7.0, 10 min, 30% loss of activity); Aspergillus oryzae [Maeda 2016]
- 70 °C (pH 7.0, 10 min, 85% loss of activity); Aspergillus oryzae [Maeda 2016]
- 70-100 °C (most unstable after 10 min at ca. 65-75°C, but regains stability beyond this temperature); Aspergillus sojae [Tatsumi 2004]
- 80 °C (pH 7.0, 10 min, 35% loss of activity); Aspergillus oryzae [Maeda 2016]
- 80 °C (pH 7.0, 10 min, DeuB completely loses its activity); Aspergillus oryzae [Maeda 2016]
- 90 °C (10 min, less than 30% loss of activity); Aspergillus oryzae [Nakadai 1973]
- 90 °C (pH 7.0, 10 min, 30% loss of activity); Aspergillus oryzae [Maeda 2016]

Cloning:
- gene BDCG_00922, sequence comparisons, and phylogenetic analysis and tree, overview; Blastomyces dermatitidis [Li 2012]
- gene BDCG_03454, sequence comparisons, and phylogenetic analysis and tree, overview; Blastomyces dermatitidis [Li 2012]
- gene CIMG_00508, sequence comparisons, and phylogenetic analysis and tree, overview; Coccidioides immitis [Li 2012]
- gene CIMG_03010, sequence comparisons, and phylogenetic analysis and tree, overview; Coccidioides immitis [Li 2012]
- gene CIMG_05736, sequence comparisons, and phylogenetic analysis and tree, overview; Coccidioides immitis [Li 2012]
- gene CIMG_07349, sequence comparisons, and phylogenetic analysis and tree, overview; Coccidioides immitis [Li 2012]
- gene CIMG_08613, sequence comparisons, and phylogenetic analysis and tree, overview; Coccidioides immitis [Li 2012]
- gene CIMG_10101, sequence comparisons, and phylogenetic analysis and tree, overview; Coccidioides immitis [Li 2012]
- gene CIMG_11800, sequence comparisons, and phylogenetic analysis and tree, overview; Coccidioides immitis [Li 2012]
- gene Mep-1 like, sequence comparisons, and phylogenetic analysis and tree, overview; Fusarium graminearum [Li 2012]
- gene MEP-2-like, sequence comparisons, and phylogenetic analysis and tree, overview; Paracoccidioides brasiliensis [Li 2012]
- gene MEP1-like, sequence comparisons, and phylogenetic analysis and tree, overview; Histoplasma capsulatum [Li 2012]
- gene MEP2, sequence comparisons, and phylogenetic analysis and tree, overview; Coccidioides posadasii [Li 2012]
- gene MEP3, sequence comparisons, and phylogenetic analysis and tree, overview; Coccidioides posadasii [Li 2012]
- gene MEP4, sequence comparisons, and phylogenetic analysis and tree, overview; Coccidioides posadasii [Li 2012]
- gene MEP4-1 like, sequence comparisons, and phylogenetic analysis and tree, overview; Coccidioides posadasii [Li 2012]
- gene MEP5, sequence comparisons, and phylogenetic analysis and tree, overview; Coccidioides posadasii [Li 2012]
- gene MEP6, sequence comparisons, and phylogenetic analysis and tree, overview; Coccidioides posadasii [Li 2012]
- gene MEP7, sequence comparisons, and phylogenetic analysis and tree, overview; Coccidioides posadasii [Li 2012]
- gene MEP8, sequence comparisons, and phylogenetic analysis and tree, overview; Coccidioides posadasii [Li 2012]
- gene NCU05071, sequence comparisons, and phylogenetic analysis and tree, overview; Neurospora crassa [Li 2012]
- gene Q0UCJ2, sequence comparisons, and phylogenetic analysis and tree, overview; Parastagonospora nodorum [Li 2012]
- gene SNOG_02177, sequence comparisons, and phylogenetic analysis and tree, overview; Parastagonospora nodorum [Li 2012]
- gene UREG_01255, sequence comparisons, and phylogenetic analysis and tree, overview; Uncinocarpus reesii [Li 2012]
- gene UREG_02006, sequence comparisons, and phylogenetic analysis and tree, overview; Uncinocarpus reesii [Li 2012]
- gene UREG_03761, sequence comparisons, and phylogenetic analysis and tree, overview; Uncinocarpus reesii [Li 2012]
- gene UREG_04198, sequence comparisons, and phylogenetic analysis and tree, overview; Uncinocarpus reesii [Li 2012]
- overexpressing in Aspergillus oryzae niaD300; Aspergillus oryzae [Maeda 2016]
- recombinant enzyme expressed in Escherichia coli; Aspergillus oryzae [Fushimi 1999]
- recombinant NpII-O expressed from Saccharomyces cerevisiae as a secreted form and from Escherichia coli as a pro-NpII-O in the cells; Aspergillus sojae [Tatsumi 2004]

Purification:
- recombinant prodeuterolysin; Aspergillus oryzae [Fushimi 1999]
- to homogeneity; Aspergillus sojae [Tatsumi 2004]

Application:
- likely enables organisms to utilize substrates in their environment; Aspergillus sojae [Tatsumi 2004]

Names used:
- AsaP1; Aeromonas salmonicida [Arnadottir 2009]
- aspzincin; Aspergillus oryzae [Fushimi 1999]
- DeuA; Aspergillus oryzae [Maeda 2016]
- deuB; Aspergillus oryzae [Maeda 2016]
- Mep-1 like; Fusarium graminearum, Blastomyces dermatitidis, Neurospora crassa, Parastagonospora nodorum [Li 2012]
- Mep-2 like; Blastomyces dermatitidis, Parastagonospora nodorum [Li 2012]
- Mep-2-like; Paracoccidioides brasiliensis [Li 2012]
- Mep1-like; Histoplasma capsulatum [Li 2012]
- Mep2; Coccidioides posadasii [Li 2012]
- Mep2-like; Coccidioides immitis [Li 2012]
- Mep3; Coccidioides posadasii [Li 2012]
- Mep3-like; Uncinocarpus reesii, Coccidioides immitis [Li 2012]
- Mep4; Coccidioides posadasii [Li 2012]
- Mep4-1 like; Coccidioides posadasii [Li 2012]
- Mep4-like; Coccidioides immitis [Li 2012]
- Mep5; Coccidioides posadasii [Li 2012]
- Mep5-like; Coccidioides immitis [Li 2012]
- Mep6; Coccidioides posadasii [Li 2012]
- Mep6-like; Coccidioides immitis [Li 2012]
- Mep7; Coccidioides posadasii [Li 2012]
- Mep7-like; Coccidioides immitis [Li 2012]
- Mep8; Coccidioides posadasii [Li 2012]
- Mep8-like; Coccidioides immitis [Li 2012]
- Neutral proteinase II; Penicillium roqueforti, Aspergillus sojae, Aspergillus fumigatus, Penicillium camemberti [Tatsumi 2004]
- Neutral proteinase II (fornerly designated as); Aspergillus oryzae [Fushimi 1999]
- NPII; Penicillium roqueforti, Aspergillus sojae, Aspergillus fumigatus, Penicillium camemberti [Tatsumi 2004]

References:
[Nakadai 1973] Nakadai, T.; Nasuno, S.; Iguchi, N. Purification and properties of neutral proteinase II from Aspergillus oryzae (1973), Agric. Biol. Chem., 37, 2703-2708.
[Sekine 1976] Sekine, H. Neutral proteinases I and II of Aspergillus sojae. Action on various substrates. (1976), Agric. Biol. Chem., 40, 703-709.
[Gripon 1980] Gripon, J.C.; Auberger, B.; Lenoir, J. Metalloproteases from Penicillium caseicolum and P. roqueforti: comparison of specificity and chemical characterization (1980), Int. J. Biochem., 12, 451-455.
[Doi 2003] Doi, Y.; Lee, B.R.; Ikeguchi, M.; Ohoba, Y.; Ikoma, T.; Tero-Kubota, S.; Yamauchi, S.; Takahashi, K.; Ichishima, E. Substrate specificities of deuterolysin from Aspergillus oryzae and electron paramagnetic resonance measurement of cobalt-substituted deuterolysin (2003), Biosci. Biotechnol. Biochem., 67, 264-270.
[Fushimi 1999] Fushimi, N.; Ee, C.E.; Nakajima, T.; Ichishima, E. Aspzincin, a family of metalloendopeptidases with a new zinc-binding motif. Identification of new zinc-binding sites (His(128), His(132), and Asp(164)) and three catalytically crucial residues (Glu(129), Asp(143), and Tyr(106)) of deuterolysin from Aspergillus oryzae by site-directed mutagenesis (1999), J. Biol. Chem., 274, 24195-24201.
[Tatsumi 2004] Tatsumi, H. Deuterolysin (2004), Handbook of Proteolytic Enzymes(Barrett,A. J. ,Rawlings,N. D. ,Woessner,J. F. ,Eds. )Academic Press, 1, 786-788.
[Arnadottir 2009] Arnadottir, H.; Hvanndal, I.; Andresdottir, V.; Burr, S.E.; Frey, J.; Gudmundsdottir, B.K. The AsaP1 peptidase of Aeromonas salmonicida subsp. achromogenes is a highly conserved deuterolysin metalloprotease (family M35) and a major virulence factor (2009), J. Bacteriol., 191, 403-410.
[Li 2012] Li, J.; Yu, L.; Tian, Y.; Zhang, K. Molecular evolution of the deuterolysin (M35) family genes in Coccidioides (2012), PLoS ONE, 7, e31536.
[Maeda 2016] Maeda, H.; Katase, T.; Sakai, D.; Takeuchi, M.; Kusumoto, K.; Amano, H.; Ishida, H.; Abe, K.; Yamagata, Y. A novel non-thermostable deuterolysin from Aspergillus oryzae (2016), Biosci. Biotechnol. Biochem., 80, 1813-1819 .